Rprm (MGI:MGI:1915124)
Organism: Mus musculus
Type: Gene Ontology causal activity model

Annotated activities:
- Rprm has no recorded molecular function [no data found: GO_REF:0000015]
- Rprm acts causally upstream of or within regulation of mitotic cell cycle [direct assay: PMID 10930422]
- Rprm acts causally upstream of or within regulation of cell cycle [direct assay: PMID 10930422]
Other statements:
- Rprm (located in cytoplasm) [direct assay: PMID 10930422]